MAGEA4 (Homo sapiens): relations recorded in Comparative Toxicogenomics Database
Pathway Commons computed the links between genes from records about chemicals. Many just mean that two genes share a chemical or a treatment in the cited papers.

MAGEA4 has its expression controlled by NAT10 [PMID 35877022].
MAGEA4 is affected by 4,4'-sulfonyldiphenol [PMID 33476716]; 5-aza-2'-deoxycytidine [PMID 18791715, 19401350]; Resveratrol [PMID 23557933]; benzo[a]pyrene [PMID 27901495]; valproic acid [PMID 24383497, 25979313, 28001369, 29154799].